MNXR179927: Bc13

Reaction: a tRNACys + C00097_biomass = L-Cysteinyl-tRNA(Cys)
Not balanced or not checked.
Compounds:
- a tRNACys (MNXM162355; metacycM:CYS-tRNAs), C28H34N11O21P3*, charge -3, SMILES [*]OP(=O)([O-])OC[C@H]1O[C@@H](N2C=CC(N)=NC2=O)[C@H](O)[C@@H]1OP(=O)([O-])OC[C@H]1O[C@@H](N2C=CC(N)=NC2=O)[C@H](O)[C@@H]1OP(=O)([O-])OC[C@H]1O[C@@H](N2C=NC3=C(N)N=CN=C32)[C@H](O)[C@@H]1O
- C00097_biomass (MNXM496851; seedM:cpd29880)
- L-Cysteinyl-tRNA(Cys) (MNXM729660; seedM:cpd12255)

The same reaction in each source database:
- ModelSEED rxn31612 (Bc13): L-Cysteinyl-tRNA(Cys) = tRNA(Cys) + C00097_biomass
